MLLT10 (MLLT10 histone lysine methyltransferase DOT1L cofactor)
Homo sapiens, TRRUST v2

Content: regulatory links found by sentence-based text mining and checked by hand

Repressed targets (3):
- BAX (BCL2 associated X, apoptosis regulator): PMID 15851483
- CDKN1A (cyclin dependent kinase inhibitor 1A): PMID 15851483
- MDM2 (MDM2 proto-oncogene): PMID 15851483
